Organism: Homo sapiens

Complexes listed under this subunit:
[this subunit] x4 [PDB; PDB:6bh8, PDB:4aw6]

Subunit: ZMPSTE24